Hydrogen sulfide biosynthesis in Acinetobacter baylyi (strain ATCC 33305 / BD413 / ADP1)

Class: Sulfur metabolism

Sub-pathway: sulfite from sulfate
Step 1 of 3: Sulfate adenylyltransferase subunit 2, gene cysD (ACIAD1072), UniProt Q6FDA0, EC 2.7.7.4
  sulfate + ATP + H(+) = adenosine 5'-phosphosulfate + diphosphate [RHEA:18133]
  Function: With CysN forms the ATP sulfurylase (ATPS) that catalyzes the adenylation of sulfate producing adenosine 5'-phosphosulfate (APS) and diphosphate, the first enzymatic step in sulfur assimilation pathway. APS synthesis involves the formation of a high-energy phosphoric-sulfuric acid anhydride bond driven by GTP hydrolysis by CysN coupled to ATP hydrolysis by CysD.
  Evidence for the pathway: by sequence model
